A drug

Properties:
- Formula: C45H71N14O20PS6
- Exact mass: 1350.3031
- Mol weight: 1351.51

Efficacy:
- Anti-ulcerative, Enterotoxin receptor agonist

Targets:
- GUCY2C

Pathways of the targets:
- Purine metabolism (hsa00230)

Name of this drug: Recanaclotide (USAN/INN)
KEGG drug D10976

Classification:
- Target-based classification of drugs > Enzymes > Lyases (EC4) > Phosphorus-oxygen lyases > GUCY2C

Cross-references:
- CAS: 1667762-62-0
- PubChem: 342581820
